# Gentianadine
KEGG compound C09957

## Properties
* Formula: C8H7NO2
* Exact mass: 149.0477
* Mol weight: 149.15

## Cross-references
* CAS: 6790-32-5
* PubChem: 12143
* ChEBI: 5314
* KNApSAcK: C00001974
* J-GLOBAL: J13.201B
